Reaction: 3'-dephospho-acetyl-coenzyme A (MNXM166859) + trans-glutaconate (MNXM733969) = Glutaconyl-dephospho-CoA (MNXM167819) + acetate (MNXM26)
Not balanced or not checked.

The same reaction in each source database:
- SABIO-RK: (E)-Glutaconate + Acetyl-dephospho-CoA = Acetate + Glutaconyl-dephospho-CoA

Names: glutaconate CoA-transferase
EC numbers: 2.8.3.12 (glutaconate CoA-transferase)
Source identifiers: SABIO-RK 13021
MetaNetX MNXR131685
